# Gomotsugedokusan
KEGG drug D09104

Properties:
- Component: (Cnidium rhizome | Chinese cnidium rhizome), Lonicera flower, Houttuynia herb, Rhubarb, Schizonepeta spike

Efficacy:
- Anti-inflammatory, Antipruritic

Classification:
- Classification of Japanese OTC drugs > Kampo preparations > 78 Kampo formulas (210 formulas)
- Risk category of Japanese OTC drugs > Second-class OTC drugs > TCM formulas > Gomotsugedokusan
- Traditional Chinese Medicine in Japan > Formulas > Formulas for clearing heat > Formulas for clearing heat
- Traditional Chinese Medicine in Japan > Formulas > Formulas for blood > Formulas for removing blood stasis

Cross-references:
- PubChem: 96025784
